Automatic matches of the figure's words to Homo sapiens gene names (unchecked): ULK1, RHEB, MTOR, TH, CDK2, CDK4
Automatic matches of the figure's words to Mus musculus gene names (unchecked): Ulk1, Rheb, Mtor, st, Th, Cdk2, rh, Cdk4

Caption: Age-related changes in p27Kip1 regulation and cellular function. In young cells, pro-survival and autophagy mechanisms are able to activate during cell stress and promote survival and proliferation. The balance between cell anabolism and catabolism is regulated, in part, by the AMPK/mTORC1 pathway. Under nutrient/energy stress, AMPK is phosphorylated, and activated from upstream signaling. This initiates a series of downstream signaling to ULK1 and p27Kip1 to promote autophagy and prevent apoptosis. AMPK-mediated phosphorylation of ULK1 with start the first step of the autophagy pathway, which is phagosome formation. Phosphorylated p27Kip1 will inhibit the pro apoptotic protein, Bax while inducing autophagy through inhibition of mTORC1. This is achieved by inhibition of ragulator, a key protein involved in docking mTORC1 regulatory proteins to the lysosome. In addition to the downstream effects, AMPK can directly inhibit mTORC1 by inhibition of mTOR kinase activity and through phosphorylation and inhibition of raptor protein. With proper AMPK activity, p27Kip1 will accumulate in the cytosol, stimulate autophagy and inhibit apoptosis. In addition, cytoplasmic p27Kip1 will recruit and import cyclin D/CDK4/6 into the nuclei so it can inhibit Rb and promote entry into the cell cycle. In aged cells, AMPK activation is suppressed during cellular stress. This results in hypophosphorylation of AMPK and loss of kinase activity. The inability to phosphorylate and stabilize cytosolic p27Kip1 will promote its sequestering in the nuclei and/or degradation of cytoplasmic p27Kip1. In the nuclei, p27Kip1 will inhibit cyclin E/CDK2 and suppress gene expression of cell cycle proteins. Furthermore, the lack of phosphorylated ULK1 and p27Kip1 leads to a reduction in autophagy and susceptibility to apoptosis. The lack of mTORC1 inhibition will further inhibit ULK1 and autophagy.
Paper: The AMPK/p27Kip1 Pathway as a Novel Target to Promote Autophagy and Resilience in Aged Cells. Lauren K. McKay, et al. Cells. 2021 Jun;10(6):1430. PMC8229180, F2
Pathway figure: AMPK/p27Kip1 Pathway as a Novel Target to Promote Autophagy and Resilience in Aged Cells
